Crosstalk between inflammation and the BMP-SMAD pathway in hepcidin regulation
Bone morphogenic proteins in iron homeostasis. Xia Xiao, et al. Bone. ;138:115495-115495. PMC7453787, F4

During inflammation, interleukin (IL)-6 binds to its receptor to activate Janus Kinases (JAK)2, which induces the dimerization and phosphorylation of the signal transducer and activator of transcription (STAT)3. Phosphorylated STAT3 translocates to the nucleus and binds to a STAT3 response element (SRE) to upregulate hepcidin transcription. An intact BMP-SMAD1/5/8 signaling pathway is necessary for optimal hepcidin induction by inflammation by controlling basal hepcidin expression. Activin B is also generated during inflammation. In hepatocyte cell cultures, Activin B can utilize Activin type II receptors (ACVR2A and ACVR2B) and BMP type I receptors (ALK3 and ALK2) to activate SMAD1/5/8 signaling and induce hepcidin production, although a study in Inhbb−/− knockout mice (which lack Activin B) did not support a role for Activin B in hepcidin regulation by inflammation in vivo.

Candidate Homo sapiens genes, from OCR of the figure and alias matching: BMP2, BMP6, HJV, BMPR2, ACVR2A, ACVR2B, HAMP, JAK2, STAT3
